Possible Caenorhabditis elegans genes, matched automatically to the figure's text: apx-1, lin-12, sel-12, sel-8, lag-1

Caption: (A) Schematic model showing the core LIN-12/Notch signaling pathway. The binding of the ligand APX-1/DSL to the receptor LIN-12/Notch triggers proteolytic cleavages. SEL-12/Presenilin releases the Notch intracellular domain (NICD), which enters the cell nucleus and interacts with LAG-1/CSL and other transcription factors to activate target gene transcription.DOI: http://dx.doi.org/10.7554/eLife.00378.006
Paper: LIN-12/Notch signaling instructs postsynaptic muscle arm development by regulating UNC-40/DCC and MADD-2 in Caenorhabditis elegans. Pengpeng Li, et al. eLife. 2013;2:e00378. PMC3601818, SF1_3
Pathway figure: Schematic model of LIN-12/Notch signaling pathway
